Organism: Homo sapiens
Source: HGNC, mainclass

Members (4):
1. ZP1, ZP2, ZP3, ZP4

Category: Zona pellucida glycoproteins